Reaction: H+ + NADPH + O2 + Flucloxacillin <-> H2O + NADP+ + 5-Hydroxymethylflucloxacillin (SABIO-RK)

Homo sapiens: With reduced flavin or flavoprotein as one donor, and incorporation of one atom of oxygen (EC 1.14.14).
  - O2 + NADPH + H+ + Flucloxacillin => NADP+ + H2O + 5-Hydroxymethylflucloxacillin; rate law Michaelis-Menten; pH 7.4, 37 °C; concentration(unknown compound) 0.5 mg/ml, Vmax 5e-10 ± 3.333e-11 mol s^-1 g^-1, concentration(Flucloxacillin) 0 to 0.0005 M, Km(Flucloxacillin) 0.000284 ± 3.8e-05 M
  - H+ + NADPH + O2 + Flucloxacillin => NADP+ + 5-Hydroxymethylflucloxacillin + H2O; rate law Michaelis-Menten; recombinant; pH 7.4, 37 °C; Km(Flucloxacillin) 0.000124 ± 1.5e-05 M, concentration(unknown compound) 1e-07 M, Vmax 0.003283 ± 0.00015 mol s^-1 mol^-1, concentration(Flucloxacillin) 0 to 0.0005 M
  - H+ + O2 + NADPH + Flucloxacillin => 5-Hydroxymethylflucloxacillin + H2O + NADP+; rate law Michaelis-Menten; recombinant; pH 7.4, 37 °C; Vmax 0.003217 ± 0.0001167 mol s^-1 mol^-1, concentration(Flucloxacillin) 0 to 0.0005 M, concentration(unknown compound) 1e-07 M, Km(Flucloxacillin) 6.5e-05 ± 8e-06 M
  - H+ + NADPH + Flucloxacillin + O2 => NADP+ + 5-Hydroxymethylflucloxacillin + H2O; rate law Michaelis-Menten; recombinant; pH 7.4, 37 °C; concentration(unknown compound) 1e-07 M, concentration(Flucloxacillin) 0 to 0.0005 M, Vmax 0.001117 ± 0.0001167 mol s^-1 mol^-1, Km(Flucloxacillin) 0.000508 ± 8.2e-05 M